Pathway figure: Progesterone activates GPR126 to promote breast cancer development via the Gi pathway
Paper: Progesterone activates GPR126 to promote breast cancer development via the Gi pathway. Wentao An, et al. Proc Natl Acad Sci U S A. 2022 Apr 12;119(15):e2117004119. PMC9169622, F6
Text mining of the figure suggests these Mus musculus genes: st, Ng, Ie, Src, oh

Caption: Progesterone/GPR126-mediated cellular function is dependent on Gi-triggered SRC activation. (A) Cell viability of MDA-MB-231 cells treated with progesterone (P4, 10 nM), Src-I1 (2 μM), and PTX (100 ng/mL) for 72 h alone or in combination was detected using MTT assay. Cell viability in P4 treated cells were compared to that in vehicle group cells, relatively. The data are presented as the mean ± SEM and Student’s t test was used for comparisons between two groups. ns, not significant, ***P < 0.001. (B) Schematic diagram of progesterone and 17OHP induced-GPR126 activation in promoting TNBC development via the Gi-SRC pathway. TNBC, cell membrane, G proteins and DNA cartoon elements were obtained from BioRender.
